MNXR170166: reaction in the MetaNetX namespace

Reaction: N(6)-acyl-L-lysyl-[protein] (MNXM1090707) + CoA (MNXM727276) = L-lysyl-[protein] (MNXM1091310) + an acyl-CoA (MNXM729257)
Not balanced or not checked.
Compounds:
- N(6)-acyl-L-lysyl-[protein] (MNXM1090707; rheaG:13709)
- CoA (MNXM727276; chebi:57287), C21H32N7O16P3S, charge -4, SMILES CC(C)(COP(=O)([O-])OP(=O)([O-])OC[C@H]1O[C@@H](N2C=NC3=C2N=CN=C3N)[C@H](O)[C@@H]1OP(=O)([O-])[O-])[C@@H](O)C(=O)NCCC(=O)NCCS
- L-lysyl-[protein] (MNXM1091310; rheaG:9752)
- an acyl-CoA (MNXM729257; chebi:58342), C22H31N7O17P3S*, charge -4, SMILES [*]C(=O)SCCNC(=O)CCNC(=O)[C@H](O)C(C)(C)COP(=O)([O-])OP(=O)([O-])OC[C@H]1O[C@@H](N2C=NC3=C2N=CN=C3N)[C@H](O)[C@@H]1OP(=O)([O-])[O-]

The same reaction in each source database:
- Rhea 53916: an acyl-CoA + L-lysyl-[protein] = N(6)-acyl-L-lysyl-[protein] + CoA + H(+)
